GGT7 (gamma-glutamyltransferase 7)
Signalling relations curated in SPIKE. Organism: Homo sapiens.

- Upstream: ATM regulates (effect not stated) GGT7 by phosphorylation. Shelly